Text mining of the figure suggests these Homo sapiens genes: TRAF6, MAP7, MAPK7

Caption: As shown here, MAPK signaling through sequential steps involves TRAF6, TAK1, and MAPKK. A parallel NF-κB pathway involves TRAF6, TAK1, IKKβ, IκBα phosphorylation (P), ubiquitination (Ub), NF-κB translocation, activation of NF-κB transcription, and target gene expression. Bacterial TTSS effectors including Salmonella AvrA, SseL, Yersinia YopJ, and Chlamydia ChlaDub1/2 act as deubiquitinases to target the ubiquitination of IκBα, thus inhibiting the NF-κB activity. Chlamydia protein CT441 cleaves the NF-κB subunit p65 and attenuate the NF-κB activity. Additionally, Shigela OspF modifies phosphorylation of histone H3 at Ser10 increases chromatin accessibility to transcription factor NF-κB. Acting as a broad-specificity deubiquitinase, YopJ removes Ub from proteins, including TRAF6 and IκBα. MAPKK and IKKβ are activated by phosphorylation of serine or threonine residues in their activation loops. YopJ inactivates these pathways. The MAPK pathway is modulated by AvrA through acetylation. AvrA, YopJ, and OspF inhibit the c-JNK pathway, attenuate the inflammatory responses, and interfere with the cell apoptotic process.
Paper: Pathogenic Bacterial Proteins and their Anti-Inflammatory Effects in the Eukaryotic Host. Jun Sun. Antiinflamm Antiallergy Agents Med Chem. ;8(3):214-227. PMC2808140, Fig. (2)
Pathway figure: Pathogenic Bacterial Proteins and their Anti-Inflammatory Effects in the Eukaryotic Host
